Text mining of the figure suggests these Homo sapiens genes: HOTAIR, MEG3, MALAT1, UCA1, ULK1, GAS5, PVT1, EGFR, TGFA, DNMT1, BANCR, BAX, CTNNB1, STAT3, HOXA1, IGF1R, SOX9, MCL1, MTOR

Caption: lncRNAs mediate drug and radiation resistance. Tumor suppressor lncRNAs can regulate EGFR, IGF-1R, the Wnt signaling pathway and p53 to inhibit resistance of cancer cells towards drug and radiation therapy. Oncogenic lncRNAs promote resistance via multiple pathways, target genes and miRNAs. lncRNA, long non-coding RNA; EGFR, epidermal growth factor receptor; IGF-1R, insulin-like growth factor 1 receptor; miRNA, microRNA.
Paper: Long non-coding RNAs in lung cancer: Regulation patterns, biologic function and diagnosis implications (Review). Lin Jiang, et al. Int J Oncol. 2019 Sep;55(3):585-596. PMC6685594, F4
Pathway figure: lncRNAs mediate drug and radiation resistance
